Organism: Staphylococcus aureus (strain USA300)

Member: Phosphatidylglycerol--prolipoprotein diacylglyceryl transferase, gene lgt (SAUSA300_0744), UniProt Q2FIN2, EC 2.5.1.145
  L-cysteinyl-[prolipoprotein] + a 1,2-diacyl-sn-glycero-3-phospho-(1'-sn-glycerol) = an S-1,2-diacyl-sn-glyceryl-L-cysteinyl-[prolipoprotein] + sn-glycerol 1-phosphate + H(+) [RHEA:56712]
  Location: Cell membrane; Multi-pass membrane protein
  Evidence for the pathway: by sequence model

Pathway: lipoprotein biosynthesis (diacylglyceryl transfer) (protein modification) in Staphylococcus aureus (strain USA300).
